Regulated entity: MBL2
Type: protein
Organism: Homo sapiens
Identifier: P11226
Protein name: Mannose-binding protein C

Curated causal relations that act on it:
- PAMPs (stimulus) up-regulates the activity of MBL2 by binding.
  Evidence (PMID 17204478): In the lectin pathway, mannose-binding lectin (MBL) and ficolins bind to pathogens and activate MBL-associated serine protease-2 (MASP-2)